Organism: Homo sapiens
Source: CORUM
Cell line: HEK293 cells
Purification: two hybrid; coimmunoprecipitation
Reference: PMID 11416139

Subunits (2):
- AR (androgen receptor): Androgen receptor
- TLE5 (TLE family member 5, transcriptional modulator): TLE family member 5

Complex: AR-TLE5 complex
Interaction between androgen receptor (AR) and TLE5 is increased by the AR agonist Metribolone (R1881).
Synonyms: AR-AES complex
Functions: nucleus; regulation of DNA-templated transcription; cellular response to steroid hormone stimulus
Drugs: Using protein interaction experiments in HeLa cells, it was shown that (the non-FDA approved drug) Metribolone (R1881) increases the formation of the AR-TLE5 complex (PMID: 11416139). In the presence of R1881, TLE5 (AES) inhibits androgen receptor-mediated transcription in vivo.
